Evidence That Calcium Release-activated Current Mediates the Biphasic Electrical Activity of Mouse Pancreatic (CellML model, repository ModelEngineering/ExplorerSB)

Publication: PMID 9002424

This CellML model runs in both OpenCell and COR to produce simulation graphs which are similar to those in the original published paper, namely figures 2 and 6.
ABSTRACT: The electrical response of pancreatic beta-cells to step increases in glucose concentration is biphasic, consisting of a prolonged depolarization with action potentials (Phase 1) followed by membrane potential oscillations known as bursts. We have proposed that the Phase 1 response results from the combined depolarizing influences of potassium channel closure and an inward, nonselective cation current (ICRAN) that activates as intracellular calcium stores empty during exposure to basal glucose (Bertram et al., 1995). The stores refill during Phase 1, deactivating ICRAN and allowing steady-state bursting to commence. We support this hypothesis with additional simulations and experimental results indicating that Phase 1 duration is sensitive to the filling state of intracellular calcium stores. First, the duration of the Phase 1 transient increases with duration of prior exposure to basal (2.8 mM) glucose, reflecting the increased time required to fill calcium stores that have been emptying for longer periods. Second, Phase 1 duration is reduced when islets are exposed to elevated K+ to refill calcium stores in the presence of basal glucose. Third, when extracellular calcium is removed during the basal glucose exposure to reduce calcium influx into the stores, Phase 1 duration increases. Finally, no Phase 1 is observed following hyperpolarization of the beta-cell membrane with diazoxide in the continued presence of 11 mm glucose, a condition in which intracellular calcium stores remain full. Application of carbachol to empty calcium stores during basal glucose exposure did not increase Phase 1 duration as the model predicts. Despite this discrepancy, the good agreement between most of the experimental results and the model predictions provides evidence that a calcium release-activated current mediates the Phase 1 electrical response of the pancreatic beta-cell.
The original paper reference is cited below:
Evidence That Calcium Release-activated Current Mediates the Biphasic Electrical Activity of Mouse Pancreatic Journal name, edition, firstpage-lastpage. PubMed ID: 9002424

Component membrane
  values: V = -61 millivolt, Cm = 6158 femtoF
  d(V)/dtime = (-(i_Ca + i_K + i_K_ATP + i_K_Ca + i_CRAC + i_leak)) / Cm
Component K_current
  values: V_K = -70 millivolt, g_K = 3900 picoS
  i_K = g_K * n * (V - V_K)
Component K_channel_n_gate
  values: n = 0.0005, Vn = -15 millivolt, Sn = 6 millivolt, lambda_n = 1.85
  d(n)/dtime = lambda_n * (n_infinity - n) / tau_n
  n_infinity = 1 / (1 + exp((Vn - V) / Sn))
  tau_n = 9.09 / (1 + exp((V - Vn) / Sn))
Component K_ATP_current
  values: g_K_ATP = 150 picoS
  i_K_ATP = g_K_ATP * (V - V_K)
Component fast_Ca_current
  values: V_Ca = 100 millivolt, g_Ca_f = 810 picoS
  i_Ca_f = g_Ca_f * m_f_infinity * (V - V_Ca)
Component fast_Ca_channel_m_gate
  values: Vm_f = -20 millivolt, Sm_f = 7.5 millivolt
  m_f_infinity = 1 / (1 + exp((Vm_f - V) / Sm_f))
Component slow_Ca_current
  values: g_Ca_s = 510 picoS
  i_Ca_s = g_Ca_s * m_s_infinity * (1 - jm) * (V - V_Ca)
Component slow_Ca_channel_m_gate
  values: Vm_s = -16 millivolt, Sm_s = 10 millivolt
  m_s_infinity = 1 / (1 + exp((Vm_s - V) / Sm_s))
Component slow_Ca_channel_j_gate
  values: jm = 0.12, Vj = -53 millivolt, Sj = 2 millivolt
  jm_infinity = 1 - 1 / (1 + exp((V - Vj) / Sj))
  tau_j = 50000 / (exp((V - Vj) / 4) + exp((Vj - V) / 4)) + 1500
  d(jm)/dtime = (jm_infinity - jm) / tau_j
Component Ca_current_total
  i_Ca = i_Ca_f + i_Ca_s
Component K_Ca_current
  values: g_K_Ca = 1200 picoS, kdkca = 0.55 micromolar
  i_K_Ca = g_K_Ca * Ca_i^5 / (Ca_i^5 + kdkca^5) * (V - V_K)
Component CRAC_current
  values: g_CRAC = 75 picoS, V_CRAC = 0 millivolt
  i_CRAC = g_CRAC * r_infinity * (V - V_CRAC)
Component CRAC_r_gate
  values: Ca_er_bar = 40 micromolar, sloper = 3 micromolar
  r_infinity = 1 / (1 + exp((Ca_er - Ca_er_bar) / sloper))
Component leak_current
  values: g_leak = 0 picoS
  i_leak = g_leak * (V - V_CRAC)
Component ER_parameters
  values: IP3 = 0 micromolar, kerp = 0.09 micromolar, verp = 0.24 micromolar per millisecond, dact = 0.35 micromolar, dinh = 0.4 micromolar, dip3 = 0.2 micromolar
  J_er_p = verp * Ca_i^2 / (Ca_i^2 + kerp^2)
  a_infinity = 1 / (1 + dact / Ca_i)
  b_infinity = IP3 / (IP3 + dip3)
  h_infinity = 1 / (1 + Ca_i / dinh)
  O = a_infinity^3 * b_infinity^3 * h_infinity^3 * 1
Component Ca_equations
  values: Ca_er = 60 micromolar, Ca_i = 0.11 micromolar, perl = 0.003 per millisecond, lambda_er = 250, sigma_er = 1
  J_er_tot = J_er_leak + J_er_IP3 - J_er_p
  J_er_leak = perl * (Ca_er - Ca_i)
  J_er_IP3 = O * (Ca_er - Ca_i)
  d(Ca_er)/dtime = (-J_er_tot) / (lambda_er * sigma_er)
  d(Ca_i)/dtime = J_er_tot / lambda_er + J_mem_tot
Component Ca_membrane_flux
  values: kmp = 0.35 micromolar, vmp = 0.08 micromolar, gamma = 3.607e-06 micromolar per picoA, f = 0.01 per millisecond
  Jmp = vmp * Ca_i^2 / (Ca_i^2 + kmp^2)
  J_mem_tot = (-f) * (gamma * i_Ca + Jmp)